Olfr828 (MGI:MGI:3030662)
Organism: Mus musculus
Type: Gene Ontology causal activity model

Annotated activities:
- Or7g16 acts causally upstream of or within sensory perception of smell [PMID 14611657]
- Or7g16 acts causally upstream of or within G protein-coupled receptor signaling pathway [PMID 14611657]
- Or7g16 has olfactory receptor activity [PMID 14611657]
Other statements:
- Or7g16 (located in membrane) [PMID 14611657]